Text mining of the figure suggests these Homo sapiens genes: SIRT3

Caption: The role of LCAD in vascular cell metabolism and potential effect of LCAD hyperacetylation. Hyperacetylation of LCAD contributes to mitochondrial dysfunction, increasing inflammation and metabolic switch to glycolysis, which promotes vascular dysfunction. Activation of the Sirt3 pathway deacetylates and activates LCAD, improving fatty acid β-oxidation and vascular metabolism, which support vascular homeostasis and protect from vascular dysfunction. Color images are available online.
Paper: Crosstalk Between Mitochondrial Hyperacetylation and Oxidative Stress in Vascular Dysfunction and Hypertension. Sergey I. Dikalov, et al. Antioxid Redox Signal. 2019 Oct 1;31(10):710-721. PMC6708267, FIG. 4.
Pathway figure: Crosstalk Between Mitochondrial Hyperacetylation and Oxidative Stress in Vascular Dysfunction and Hypertension
